Serine/threonine-protein kinase WNK3 (gene WNK3, UniProt Q9BYP7, HMDBP08833); also called Protein kinase lysine-deficient 3, Protein kinase with no lysine 3

Organism: Homo sapiens
EC: 2.7.11.1
General function: Involved in protein kinase activity
Specific function: ATP + a protein = ADP + a phosphoprotein
Domains: Pkinase (PF00069)

Associated metabolites:
Magnesium; Adenosine triphosphate; ADP

Gene Ontology:
Function: binding; catalytic activity; transferase activity; transferase activity, transferring phosphorus-containing groups; kinase activity; nucleoside binding; purine nucleoside binding; adenyl nucleotide binding; adenyl ribonucleotide binding; atp binding; protein kinase activity; protein serine/threonine kinase activity
Process: metabolic process; cellular metabolic process; phosphorus metabolic process; phosphate metabolic process; phosphorylation; protein amino acid phosphorylation

References:
PMID 18187866, PMID 19413330, PMID 15772651, PMID 17344846, PMID 10997877, PMID 11571656, PMID 15194194